Pathway: glycolysis
Organism: Ricinus communis (Castor bean)

Class: Carbohydrate degradation

Sub-pathway: D-glyceraldehyde 3-phosphate and glycerone phosphate from D-glucose
Step 3 of 4: Pyrophosphate--fructose 6-phosphate 1-phosphotransferase subunit alpha, gene PFP-ALPHA, UniProt Q41140
  Regulation: Allosterically activated by fructose 2,6-bisphosphate.
  Location: Cytoplasm
  Function: Regulatory subunit of pyrophosphate--fructose 6-phosphate 1-phosphotransferase.
  Evidence for the pathway: by sequence model
Step 3 of 4: Pyrophosphate--fructose 6-phosphate 1-phosphotransferase subunit beta, gene PFP-BETA, UniProt Q41141, EC 2.7.1.90
  beta-D-fructose 6-phosphate + diphosphate = beta-D-fructose 1,6-bisphosphate + phosphate + H(+) [RHEA:13613]
  Cofactors: Mg(2+)
  Regulation: Allosterically activated by fructose 2,6-bisphosphate.
  Location: Cytoplasm
  Evidence for the pathway: by sequence model

Sub-pathway: pyruvate from D-glyceraldehyde 3-phosphate
Step 3 of 5: 2,3-bisphosphoglycerate-independent phosphoglycerate mutase, UniProt P35493, EC 5.4.2.12
  (2R)-2-phosphoglycerate = (2R)-3-phosphoglycerate [RHEA:15901]
  Cofactors: Mn(2+)
  Location: Cytoplasm
  Function: Catalyzes the interconversion of 2-phosphoglycerate and 3-phosphoglycerate.
Step 4 of 5: Enolase, UniProt P42896, EC 4.2.1.11
  (2R)-2-phosphoglycerate = phosphoenolpyruvate + H2O [RHEA:10164]
  Cofactors: Mg(2+)
  Location: Cytoplasm
Step 5 of 5: Pyruvate kinase isozyme G, chloroplastic, UniProt P55964, EC 2.7.1.40
  pyruvate + ATP = phosphoenolpyruvate + ADP + H(+) [RHEA:18157]
  Cofactors: Mg(2+), K(+)
  Location: Plastid, chloroplast
Step 5 of 5: Pyruvate kinase isozyme A, chloroplastic, UniProt Q43117, EC 2.7.1.40
  pyruvate + ATP = phosphoenolpyruvate + ADP + H(+) [RHEA:18157]
  Cofactors: Mg(2+), K(+)
  Location: Plastid, chloroplast
